Relations of Homo sapiens ZNF681 in Comparative Toxicogenomics Database, through Pathway Commons

ZNF681 is affected by (-)-epigallocatechin 3-gallate [PMID 22079256]; 2-palmitoylglycerol [PMID 37199045]; Lactic Acid [PMID 30851411]; Rosiglitazone [PMID 20847119]; aflatoxin B1 [PMID 20106945]; aflatoxin M1 [PMID 30928695]; all-trans-retinoic acid [PMID 33167477]; avobenzone [PMID 31016361]; benzo[a]pyrene [PMID 27901495, 32234424]; copper(II) sulfate [PMID 19549813]; cyclosporin A [PMID 20106945]; hydrogen peroxide [PMID 18951874]; methylmercury chloride [PMID 28001369]; pioglitazone [PMID 20847119]; potassium chromate [PMID 22079256]; sodium arsenite [PMID 34032870]; tert-butyl hydroperoxide [PMID 20847119]; titanium dioxide [PMID 34973136]; troglitazone [PMID 20847119]; valproic acid [PMID 28001369].